microRNA: mmu-miR-2861
Species: Mus musculus
Database: miRTarBase
Content: experimentally tested microRNA to target interactions; genes are those of the organism named

Repressed targets with strong evidence (2):
- Hdac5 (histone deacetylase 5): Luciferase reporter assay, Reporter assay;Western blot;qRT-PCR (site AGGCUGAGAGGCAAGCGCU); Luciferase reporter assay, Other, Reporter assay;Western blot;qRT-PCR (site CAGGAGGCTGAGAGGCAGGCCCTTCAGT); PMID 19920351, 25997799
- Runx2 (runt related transcription factor 2): Western blot;qRT-PCR; PMID 19920351

Weak evidence from HITS-CLIP, PMID 21258322 (5):
Mcmdc2, Zfp937, Maoa, Ms4a6c, Zfp65

Weak evidence from HITS-CLIP, PMID 23597149 (2):
- Cyb5r1 (cytochrome b5 reductase 1)
- Hlcs (holocarboxylase synthetase (biotin- [propriony-Coenzyme A-carboxylase (ATP-hydrolysing)] ligase))

Weak evidence from HITS-CLIP, PMID 25083871 (1):
- Plxnc1 (plexin C1)
